iMM904: Glutamine Metabolism
Organism: Saccharomyces cerevisiae S288C
4 reactions and 6 genes.

reaction | equation | compartment | EC | gene rule | PMID
ANS: Anthranilate synthase | Chorismate + L-Glutamine => Anthranilate + L-Glutamate + H+ + Pyruvate | cytosol | 4.1.3.27 | TRP2 and TRP3 | -
GLNS: Glutamine synthetase | ATP + L-Glutamate + Ammonium => ADP + L-Glutamine + H+ + Phosphate | cytosol | 6.3.1.2 | GLN1 | -
GLUN: Glutaminase | L-Glutamine + H2O => L-Glutamate + Ammonium | cytosol | 6.3.5.2, 4.3.3.6, 6.3.5.5, 1.4.7.1, 6.3.5.4, 3.5.1.2, 6.3.4.2, 1.4.1.13, 3.5.1.38 | - | -
GF6PTA: Glutamine-fructose-6-phosphate transaminase | D-Fructose 6-phosphate + L-Glutamine => D-Glucosamine 6-phosphate + L-Glutamate | cytosol | 2.6.1.16 | YMR085W or GFA1 or YMR084W | -

Genes: TRP2, TRP3, YMR085W, GFA1, YMR084W, GLN1